Probable galactarate transporter (garP, Z4479, UniProt P0AA81); also called D-galactarate permease

Organism: Escherichia coli K-12 MG1655
Location: Cell inner membrane; Multi-pass membrane protein
General function: Involved in transporter activity
Specific function: Uptake of D-galactarate

Pathways
superpathway of D-glucarate and D-galactarate degradation (PW000795)

Gene Ontology
Component: cell part; integral to membrane; intrinsic to membrane; membrane part
Function: transporter activity
Process: establishment of localization; transmembrane transport; transport

References
PMID 11258796, PMID 11206551